# Leopard syndrome
KEGG disease H01984
Category: Congenital malformation

LEOPARD syndrome is an autosomal dominant developmental disorder belonging to a relatively prevalent class of inherited RAS-MAPK signalling diseases. Its main features are lentigines, electrocardiographic abnormalities, ocular hypertelorism, pulmonary valve stenosis, abnormal genitalia, retardation of growth and deafness. Approximately 90% of LEOPARD syndrome cases are caused by missense mutations in the PTPN11 gene which encodes the protein tyrosine phosphatase SHP2. But it may also be caused by mutations in RAF1 or BRAF.

[Genes]
  (LPRD1) PTPN11 (protein tyrosine phosphatase non-receptor type 11)
  (LPRD2) RAF1 (Raf-1 proto-oncogene, serine/threonine kinase)
  (LPRD3) BRAF (B-Raf proto-oncogene, serine/threonine kinase)

[Pathways]
  MAPK signaling pathway (hsa04010)
  Ras signaling pathway (hsa04014)

[Networks]
  MAPK signaling (nt06526)

[Parent group]
  Noonan syndrome and related disorders

[Classification]
  Human diseases in ICD-11 classification > 20 Developmental anomalies > Multiple developmental anomalies or syndromes > LD2F  Syndromes with multiple structural anomalies, without predominant body system involvement
  Pathway-based classification of diseases > Signal transduction > nt06526  MAPK signaling

[Cross-references]
  ICD-11: LD2F.1Y
  MeSH: D044542
  OMIM: 151100 611554 613707

[References]
  Carvajal-Vergara X et al. Patient-specific induced pluripotent stem-cell-derived models of LEOPARD syndrome. Nature 465:808-12 (2010) doi:10.1038/nature09005
  Pandit B et al. Gain-of-function RAF1 mutations cause Noonan and LEOPARD syndromes with hypertrophic cardiomyopathy. Nat Genet 39:1007-12 (2007) doi:10.1038/ng2073
  Koudova M et al. Novel BRAF mutation in a patient with LEOPARD syndrome and normal intelligence. Eur J Med Genet 52:337-40 (2009) doi:10.1016/j.ejmg.2009.04.006
